Cox7b: innate immunity interactions
Curated in InnateDB. Organism: Mus musculus.

Cox7b interacts with Irf8 (physical association; Cox7b dna). chromatin immunoprecipitation array, macrophage, ascites, PMID 21731497